Vps29-Vps35-Vps26a complex
Mus musculus, CORUM

The results show that this complex formation is essential for correct localization of mVps29 to endosomal compartments.

Functions: intracellular protein transport; protein targeting; protein transport; retrograde transport, vesicle recycling within Golgi
Purification: pull down;  anti tag coimmunoprecipitation
Reference: PMID 15965486

Subunits (3):
- Vps26a (VPS26 retromer complex component A): Vacuolar protein sorting-associated protein 26A 
- Vps35 (VPS35 retromer complex component): Vacuolar protein sorting-associated protein 35 
- Vps29 (VPS29 retromer complex component): Vacuolar protein sorting-associated protein 29
